growth differentiation factor 11
KEGG ortholog K22679
Symbol: GDF11

Pathways
* Cytokine-cytokine receptor interaction (map04060)

Diseases
* Vertebral hypersegmentation and orofacial anomalies (H02640)

Functional classification
* KEGG Orthology (KO) > Brite Hierarchies > Protein families: signaling and cellular processes > Cytokines and neuropeptides
* Cytokines and neuropeptides > Cytokines > Transforming growth factors (RSTK binding)

Genes in model organisms
* Homo sapiens (human): GDF11
* Mus musculus (house mouse): Gdf11
* Rattus norvegicus (rat): Gdf11
* Danio rerio (zebrafish): gdf11

References
* Gamer LW et al. A novel BMP expressed in developing mouse limb, spinal cord, and tail bud is a potent mesoderm inducer in Xenopus embryos. Dev Biol 208:222-32 (1999) doi:10.1006/dbio.1998.9191
